Bacteriochlorophyll biosynthesis (light-independent) in Bradyrhizobium sp. (strain BTAi1 / ATCC BAA-1182)

Class: Porphyrin-containing compound metabolism

Member: Aerobic magnesium-protoporphyrin IX monomethyl ester [oxidative] cyclase, gene acsF (BBta_6407), UniProt A5EQ73, EC 1.14.13.81
  Mg-protoporphyrin IX 13-monomethyl ester + 3 NADPH + 3 O2 + 2 H(+) = 3,8-divinyl protochlorophyllide a + 3 NADP(+) + 5 H2O [RHEA:33235]
  Cofactors: Fe cation
  Function: Catalyzes the formation of the isocyclic ring in chlorophyll biosynthesis. Mediates the cyclase reaction, which results in the formation of divinylprotochlorophyllide (Pchlide) characteristic of all chlorophylls from magnesium-protoporphyrin IX 13-monomethyl ester (MgPMME).
  Evidence for the pathway: by sequence model
Member: Light-independent protochlorophyllide reductase subunit B, gene bchB (BBta_6416), UniProt A5EQ82, EC 1.3.7.7
  chlorophyllide a + oxidized 2[4Fe-4S]-[ferredoxin] + 2 ADP + 2 phosphate = protochlorophyllide a + reduced 2[4Fe-4S]-[ferredoxin] + 2 ATP + 2 H2O [RHEA:28202]
  Cofactors: [4Fe-4S] cluster
  Function: Component of the dark-operative protochlorophyllide reductase (DPOR) that uses Mg-ATP and reduced ferredoxin to reduce ring D of protochlorophyllide (Pchlide) to form chlorophyllide a (Chlide). This reaction is light-independent. The NB-protein (BchN-BchB) is the catalytic component of the complex.
  Evidence for the pathway: by sequence model
Member: Light-independent protochlorophyllide reductase iron-sulfur ATP-binding protein, gene bchL (BBta_6414), UniProt A5EQ80, EC 1.3.7.7
  chlorophyllide a + oxidized 2[4Fe-4S]-[ferredoxin] + 2 ADP + 2 phosphate = protochlorophyllide a + reduced 2[4Fe-4S]-[ferredoxin] + 2 ATP + 2 H2O [RHEA:28202]
  Cofactors: [4Fe-4S] cluster
  Function: Component of the dark-operative protochlorophyllide reductase (DPOR) that uses Mg-ATP and reduced ferredoxin to reduce ring D of protochlorophyllide (Pchlide) to form chlorophyllide a (Chlide). This reaction is light-independent. The L component serves as a unique electron donor to the NB-component of the complex, and binds Mg-ATP.
  Evidence for the pathway: by sequence model
Member: Light-independent protochlorophyllide reductase subunit N, gene bchN (BBta_6417), UniProt A5EQ83, EC 1.3.7.7
  chlorophyllide a + oxidized 2[4Fe-4S]-[ferredoxin] + 2 ADP + 2 phosphate = protochlorophyllide a + reduced 2[4Fe-4S]-[ferredoxin] + 2 ATP + 2 H2O [RHEA:28202]
  Cofactors: [4Fe-4S] cluster
  Function: Component of the dark-operative protochlorophyllide reductase (DPOR) that uses Mg-ATP and reduced ferredoxin to reduce ring D of protochlorophyllide (Pchlide) to form chlorophyllide a (Chlide). This reaction is light-independent. The NB-protein (BchN-BchB) is the catalytic component of the complex.
  Evidence for the pathway: by sequence model
